MNXR174611: Transport of 1-Linoleoylglycerophosphocholine (Delta 9, 12)

Reaction: 1-(9Z,12Z)-octadecadienoyl-sn-glycero-3-phosphocholine (MNXM1107799) [side 1] + H(+) (MNXM1) [side 2] + ADP (MNXM40333) [side 2] + phosphate (MNXM9) [side 2] = 1-(9Z,12Z)-octadecadienoyl-sn-glycero-3-phosphocholine (MNXM1107799) [side 2] + ATP (MNXM3) [side 2] + H2O (WATER) [side 2]
Mass and charge balanced. Transport between compartments.
Compounds:
- 1-(9Z,12Z)-octadecadienoyl-sn-glycero-3-phosphocholine (MNXM1107799; chebi:28733), C26H50NO7P, charge 0, SMILES CCCCC/C=C\C/C=C\CCCCCCCC(=O)OC[C@@H](O)COP(=O)([O-])OCC[N+](C)(C)C
- H(+) (MNXM1; mnx:PROTON), H, charge 1, SMILES [H+]
- ADP (MNXM40333; chebi:456216), C10H12N5O10P2, charge -3, SMILES NC1=NC=NC2=C1N=CN2[C@@H]1O[C@H](COP(=O)([O-])OP(=O)([O-])[O-])[C@@H](O)[C@H]1O
- phosphate (MNXM9; chebi:43474), HO4P, charge -2, SMILES [H]OP(=O)([O-])[O-]
- ATP (MNXM3; chebi:30616), C10H12N5O13P3, charge -4, SMILES NC1=NC=NC2=C1N=CN2[C@@H]1O[C@H](COP(=O)([O-])OP(=O)([O-])OP(=O)([O-])[O-])[C@@H](O)[C@H]1O
- H2O (WATER; mnx:WATER), H2O, charge 0, SMILES [H]O[H]
EC numbers: 3.6.3.1 (Transferred entry: 7.6.2.1)

The same reaction in each source database:
- BiGG PCHOLLINL_HSABCt (Transport of 1-Linoleoylglycerophosphocholine (Delta 9, 12)): ADP C10H12N5O10P2 [cytosol] + H+ [cytosol] + Phosphate [cytosol] + 1-Linoleoylglycerophosphocholine (Delta 9,12) [extracellular] = ATP C10H12N5O13P3 [cytosol] + H2O H2O [cytosol] + 1-Linoleoylglycerophosphocholine (Delta 9,12) [cytosol]
- ModelSEED rxn18284 (Mg2+-ATPase; 3.6.3.1-RXN.ce.metaexp.CPD-8347_CPD-8347; ATP phosphohydrolase (phospholipid-flipping); aminophospholipid-transporting ATPase; flippase; phospholipid-translocating ATPase): H2O [inside] + ATP [inside] + 1-Linoleoylglycerophosphocholine [inside] = ADP [inside] + Phosphate [inside] + H+ [inside] + 1-Linoleoylglycerophosphocholine [outside]
- VMH PCHOLLINL_HSABCt: Water [cytosol] + ATP [cytosol] + 1-Linoleoylglycerophosphocholine (Delta 9,12) [cytosol] => h [cytosol] + ADP [cytosol] + hydrogenphosphate [cytosol] + 1-Linoleoylglycerophosphocholine (Delta 9,12) [extracellular]
